Pathway figure: Simplified cuticular wax biosynthetic pathway adapted from , , and
Paper: Developmental and Genotypic Variation in Leaf Wax Content and Composition, and in Expression of Wax Biosynthetic Genes in Brassica oleracea var. capitata. Rawnak Laila, et al. Front Plant Sci. 2016;7:1972. PMC5220014, F1
Text mining of the figure suggests these Homo sapiens genes: CER1

Caption: Simplified cuticular wax biosynthetic pathway adapted from , , and . Red letters indicate the genes studied by qPCR for relative expression level. Blue boxes indicate biochemical composition of cuticular waxes. LACS1, long chain acyl-CoA synthase 1; KCS1, 3-ketoacyl-CoA synthase; ECR, enoyl-CoA reductase; CER3, protein ECERIFERUM 3; MAH1, midchain alkane hydroxylase 1; CER4 encodes an alcohol-forming fatty acyl-coenzyme A reductase (FAR); LTP2, lipid transfer proteins; FAR3, fatty acyl-CoA reductase; WSD1, wax ester synthase/acyl-coenzyme A: diacylglycerol acyltransferase; ABCG11, ATP-binding cassette (ABC) transporter; C16-18-ACP, C16-C18-Acyl carrier protein; C16-18-CoA, C16-18-Coenzyme-A. LACS1 participates in converting free fatty acids into CoA thioesters.
